Causal activity model. Organism: Danio rerio.

1. activity of smpx [PMID 34204426]
   is causally upstream of or within inner ear development [PMID 34204426]
2. activity of smpx [PMID 34204426]
   is causally upstream of or within regulation of mechanosensory behavior [PMID 34204426]
3. activity of smpx [PMID 34204426]
   is causally upstream of or within skeletal muscle fiber development [PMID 34204426]
Other statements:
- inner ear development
- molecular_function
- regulation of mechanosensory behavior
- skeletal muscle fiber development
- smpx

Gene products: smpx

Model: Inner ear and muscle development enabled by smpx Drer